CTP biosynthesis via salvage pathway in Vibrio atlanticus (strain LGP32) (Vibrio splendidus (strain Mel32))

Class: Pyrimidine metabolism

Sub-pathway: CTP from cytidine
Step 1 of 3: Uridine kinase, gene udk (VS_1011), UniProt B7VLX0, EC 2.7.1.48
  uridine + ATP = UMP + ADP + H(+) [RHEA:16825]
  cytidine + ATP = CMP + ADP + H(+) [RHEA:24674]
  Location: Cytoplasm
  Evidence for the pathway: by sequence model
